Organism: Homo sapiens

Regulation collected from pathway and interaction resources:
- GPIHBP1 (Glycosylphosphatidylinositol-anchored high density lipoprotein-binding protein 1) inhibits [this gene product] [HINT, IntAct, Wang; PMID 30559189, 31072929, 20124439]
- APOC2 (Apolipoprotein C-II) activates [this gene product] [HINT, HPRD, KEGG, Wang; PMID 10727238, 11579204]
- PPARA (Peroxisome proliferator-activated receptor alpha) activates (majority of sources) or inhibits [this gene product] [SPIKE, Wang; PMID 18391971, 20813756]
- ANGPTL3 (Angiopoietin-related protein 3) inhibits [this gene product] [KEGG, LMPID; PMID 19246456]
- ANGPTL4 (Angiopoietin-related protein 4) inhibits [this gene product] [LMPID, Wang; PMID 19246456]
- APOA5 (Apolipoprotein A-V) activates [this gene product] [SIGNOR; PMID 21773006]
- CALR (Calreticulin) activates [this gene product] [HPRD, Wang; PMID 12740382]
- Signalling regulators without a cited paper, each inhibits [this gene product]: ANGPTL1, IFNG, JUN, LIF, LIPE, PRKCA, PRL, RELA, SP1, STAT5A, STAT5B, TGFB1 [Wang]
- Signalling regulators without a cited paper, each activates [this gene product]: APOH [KEGG]; CITED2, CREBBP, CRP, EP300, FOXA2, MED1, NCOA1, NCOA2, NR3C1, NRIP1, PPARD, PPARG, PPARGC1A, RXRA, RXRB, RXRG, SRA1, TFPI, TNF [Wang]; TRAF2 [Cui2007, Wang]
- PPARA (Peroxisome proliferator-activated receptor alpha) induces transcription of [this gene product] [ExTRI, GEREDB, HOCOMOCO, KEGG, NTNU.Curated, RegNetwork, TRED, TRRUST, DoRothEA confidence A; PMID 10634806, 10774955, 12042669, 12208475, 14960661, 15713663, 16890192, 8895578, 9226459]
- PPARG (Peroxisome proliferator-activated receptor gamma) induces transcription of [this gene product] [ARACNe-GTEx, ExTRI, HOCOMOCO, KEGG, NTNU.Curated, RegNetwork, TRED, DoRothEA confidence A; PMID 10098492, 17658475, 18948972, 8895578]
- SP3 (Transcription factor Sp3) induces transcription of [this gene product] [ExTRI, GEREDB, NTNU.Curated, TRRUST, DoRothEA confidence D; PMID 15755745, 18793716, 9788252]
- SREBF1 (Sterol regulatory element-binding protein 1) induces transcription of [this gene product] [ExTRI, GEREDB, NTNU.Curated; PMID 11090277, 18974273, 9788252]
- FOSB+JUN complex induces transcription of [this gene product] [ExTRI, NTNU.Curated; PMID 11916942, 12882931]
- FOSB+JUNB complex induces transcription of [this gene product] [ExTRI, NTNU.Curated; PMID 11916942, 12882931]
- FOSB+JUND complex induces transcription of [this gene product] [ExTRI, NTNU.Curated; PMID 11916942, 12882931]
- FOSL1+JUN complex induces transcription of [this gene product] [ExTRI, NTNU.Curated; PMID 11916942, 12882931]
- FOSL1+JUNB complex induces transcription of [this gene product] [ExTRI, NTNU.Curated; PMID 11916942, 12882931]
- FOSL1+JUND complex induces transcription of [this gene product] [ExTRI, NTNU.Curated; PMID 11916942, 12882931]
- FOSL2+JUN complex induces transcription of [this gene product] [ExTRI, NTNU.Curated; PMID 11916942, 12882931]
- FOSL2+JUNB complex induces transcription of [this gene product] [ExTRI, NTNU.Curated; PMID 11916942, 12882931]
- FOSL2+JUND complex induces transcription of [this gene product] [ExTRI, NTNU.Curated; PMID 11916942, 12882931]
- FOS+JUN complex induces transcription of [this gene product] [ExTRI, NTNU.Curated; PMID 11916942, 12882931]
- FOS+JUNB complex induces transcription of [this gene product] [ExTRI, NTNU.Curated; PMID 11916942, 12882931]
- FOS+JUND complex induces transcription of [this gene product] [ExTRI, NTNU.Curated; PMID 11916942, 12882931]
- FOXO1 (Forkhead box protein O1) induces transcription of [this gene product] [ExTRI, GEREDB, NTNU.Curated, TFactS; PMID 12586369, 16492665]
- JUN complex induces transcription of [this gene product] [ExTRI, NTNU.Curated; PMID 11916942, 12882931]
- JUN (Transcription factor Jun) induces transcription of [this gene product] [NTNU.Curated; PMID 11916942, 12882931]
- JUNB complex induces transcription of [this gene product] [ExTRI, NTNU.Curated; PMID 11916942, 12882931]
- JUNB+JUND complex induces transcription of [this gene product] [ExTRI, NTNU.Curated; PMID 11916942, 12882931]
- JUND complex induces transcription of [this gene product] [ExTRI, NTNU.Curated; PMID 11916942, 12882931]
- JUN+JUNB complex induces transcription of [this gene product] [ExTRI, NTNU.Curated; PMID 11916942, 12882931]
- JUN+JUND complex induces transcription of [this gene product] [ExTRI, NTNU.Curated; PMID 11916942, 12882931]
- SP1 (Transcription factor Sp1) induces transcription of [this gene product] [ExTRI, TRRUST, DoRothEA confidence D; PMID 18793716, 9788252]
- CREB1 (Cyclic AMP-responsive element-binding protein 1) induces transcription of [this gene product] [ExTRI, NTNU.Curated; PMID 20693566]
- HDAC9 (Histone deacetylase 9) represses transcription of [this gene product] [GOA; PMID 28855441]
- NFKB1 (Nuclear factor NF-kappa-B p105 subunit) induces transcription of [this gene product] [HOCOMOCO, TRRUST, DoRothEA confidence A; PMID 20200316]
- POU2F1 (POU domain, class 2, transcription factor 1) induces transcription of [this gene product] [ExTRI, JASPAR, NTNU.Curated, RegNetwork, TRED, DoRothEA confidence C; PMID 1416992]
- PPARD (Peroxisome proliferator-activated receptor delta) induces transcription of [this gene product] [KEGG, RegNetwork, TRED, TRRUST, DoRothEA confidence A; PMID 10634806]
- RELA (Transcription factor p65) induces transcription of [this gene product] [TRRUST, DoRothEA confidence D; PMID 20200316]
- STAT1 (Signal transducer and activator of transcription 1-alpha/beta) induces transcription of [this gene product] [ExTRI, NTNU.Curated, PAZAR, DoRothEA confidence D; PMID 12859963]
- hsa-miR-138-5p targets the mRNA of [this gene product] [miRTarBase; PMID 31769250]
- hsa-miR-27a targets the mRNA of [this gene product] [miRTarBase; PMID 34831427]
- hsa-miR-29a-3p targets the mRNA of [this gene product] [miRTarBase; PMID 21276447]
- Binding partners, no direction known: ASCC2 [HPRD, SPIKE; PMID 16169070]; CEP126 [HPRD, SPIKE; PMID 16169070, 17145710]; COPS6 [HPRD, SPIKE; PMID 16169070]; [this gene product] [HINT, HPRD; PMID 12740382, 14570890, 30559189, 31072929]; LUC7L2 [HPRD, SPIKE; PMID 16169070]; PTPN4 [HPRD, SPIKE; PMID 16169070]; RPL18A [HPRD, SPIKE; PMID 16169070]; UBE2Z [HPRD, SPIKE; PMID 16169070]

Intercellular roles and location: adhesion, cell adhesion, cell surface, ecm, extracellular, intracellular, plasma membrane, secreted
NetPath pathways: Prolactin

Target: LPL
Identifier: P06858
Protein name: Lipoprotein lipase